Organism: Homo sapiens

Regulation collected from pathway and interaction resources:
1. ADRM1+PSMA1+PSMA2+PSMA3+PSMA4+PSMA5+PSMA6+PSMA7+PSMB1+PSMB2+PSMB3+PSMB4+PSMB5+PSMB6+PSMB7+PSMC1+PSMC2+PSMC3+PSMC4+PSMC5+PSMC6+PSMD1+PSMD11+PSMD12+PSMD13+PSMD14+PSMD2+PSMD3+PSMD4+PSMD6+PSMD7+PSMD8+SEM1 complex inhibits [this complex] [SIGNOR; PMID 15571818]

Target: BZLF2+UBB
Identifier: complex of P03205_P0CG47